Drug: Tampramine fumarate (USAN)
KEGG drug D02704

Properties:
Formula: C23H24N4. C4H4O4
Exact mass: 472.2111
Mol weight: 472.53

Efficacy:
Antidepressant

Targets:
SLC6A2 (NAT1)

Pathways of the targets:
Synaptic vesicle cycle (hsa04721)

Class:
Neuropsychiatric agent
DG01728  Tricyclic antidepressant
DG03085  Selective norepinephrine reuptake inhibitor (NRI)

Classification:
Drug groups > Neuropsychiatric agent > DG01728  Tricyclic antidepressant
Drug groups > Neuropsychiatric agent > DG03085  Selective norepinephrine reuptake inhibitor (NRI)
Target-based classification of drugs > Transporters > Solute carrier family > SLC6 > SLC6A2 (NAT1)

Cross-references:
CAS: 83166-18-1
PubChem: 17396871
LigandBox: D02704
J-GLOBAL: J400.133H
